INCENP (Homo sapiens): relations recorded in Comparative Toxicogenomics Database
This database curates links between chemicals and genes. Its gene-to-gene pairs are inferred by rule, often only because both genes are linked to the same chemical, so the cited papers may not show a direct effect.

INCENP has its state changed by AQP7 [PMID 11972053, 32406909]; AQP9 [PMID 11972053, 19341753, 32406909]; AS3MT [PMID 28537708, 32406909]; CTSL [PMID 23968587, 32406909]; GSTO1 [PMID 16930657, 32406909]; PNP [PMID 12928150, 19248796, 32406909]; SLCO1B1 [PMID 16479312, 32406909].
INCENP is affected by 2-palmitoylglycerol [PMID 37199045]; Arsenic [PMID 25304211]; Butylparaben [PMID 17121429]; Enterolactone [PMID 19167446]; FR900359 [PMID 37730182]; MeIQx [PMID 20816883]; N-Nitrosopyrrolidine [PMID 32234424]; Resveratrol [PMID 19167446]; acrylamide [PMID 32763439]; aflatoxin B1 [PMID 30157460]; all-trans-retinoic acid [PMID 33167477]; arsenite(3-) [PMID 32406909]; atrazine [PMID 22378314, 25929836, 31315571]; belinostat [PMID 19606018]; benzo[a]pyrene diol epoxide I [PMID 20382639]; bisphenol A [PMID 25181051, 29275510, 31601247, 33376534]; caffeine [PMID 35688186]; calcitriol [PMID 21592394]; copper(II) sulfate [PMID 19549813]; coumarin [PMID 35688186]; coumestrol [PMID 19167446]; diallyl trisulfide [PMID 34995734]; dicrotophos [PMID 28302478]; doxorubicin [PMID 29803840]; hydrogen peroxide [PMID 20044591, 28343997].
INCENP is affected by ivermectin [PMID 32959892]; kojic acid [PMID 16595896]; leflunomide [PMID 28988120]; methylparaben [PMID 17121429]; palbociclib [PMID 22869556]; perfluorononanoic acid [PMID 32588087]; perfluorooctanoic acid [PMID 36326898]; silicon dioxide [PMID 25895662]; sodium arsenite [PMID 29301061, 29361514, 34032870]; sunitinib [PMID 31533062]; testosterone [PMID 21592394]; trichostatin A [PMID 19606018]; urethane [PMID 28818685].
INCENP is in a complex with G3BP1.